ModelSEED biochemistry: compounds

(-)-spiroviolene (cpd32332): formula C20H32, charge 0, mass 272.473; SMILES C[C@@H]1CC[C@@H](C)C12CC[C@@H]1C2=C[C@@]2(C)CCC(C)(C)[C@@H]12; InChIKey RCIADIYJKCSKCC-SDAMIPCISA-N; MetaCyc CPD-20077; reaction: Geranylgeranyl diphosphate => PPi + (-)-spiroviolene (rxn40538)
DCB-PV (cpd32335): formula C83H94Cl4N11O24, charge 1; SMILES C[NH2+][C@H](CC(C)C)C(=O)NC1C(=O)N[C@@H](CC(N)=O)C(=O)NC2C(=O)N[C@H]3C(=O)NC(C(=O)[N-]C(C(=O)NCCCC[NH3+])c4cc(O)cc(O)c4-c4cc3ccc4O)[C@H](O)c3ccc(c(Cl)c3)Oc3cc2cc(c3O[C@@H]2O[C@H](CO)[C@@H](O)[C@H](O)[C@H]2O[C@H]2C[C@](C)(Nc3ccc(OCc4ccc(Cl)c(Cl)c4)cc3)[C@H](O)[C@H](C)O2)Oc2ccc(cc2Cl)[C@H]1O; InChIKey OSQGKMDGSVGYJY-ZSIKAKOMSA-O; synonyms N(4)-alkylated 3,4-dichlorobenzyloxybenzyl derivative of glycopeptide putrescinyl vancomycin; MetaCyc CPD0-2607
(9Z,12E)-hexadecadienoate (cpd32336): formula C16H27O2, charge -1, mass 251.388; SMILES CCC/C=C/C/C=C\CCCCCCCC(=O)[O-]; InChIKey RVEKLXYYCHAMDF-HTKRNXBHSA-M; synonyms (9Z,12E)-hexadeca-9,12-dienoate; (9Z,12E)-hexadecadienoic acid; MetaCyc CPD-17412
4-hydroxy-cis-8-sphingenine (cpd32337): formula C18H38NO3, charge 1, mass 316.503; SMILES CCCCCCCCC/C=C\CCC[C@@H](O)[C@@H](O)[C@@H]([NH3+])CO; InChIKey CQKNELOTFUSOTP-OGAXSGQXSA-O; synonyms (2S,3S,4R,8Z)-1,3,4-trihydroxyoctadec-8-en-2-aminium; (4R)-hydroxysphing-(8Z)-enine; (8Z)-4-hydroxy-sphing-8-enine; cis-phytosphingenine; MetaCyc CPD-17588; ChEBI 157607; reaction: Lignoceroyl-CoA + 4-hydroxy-cis-8-sphingenine <=> CoA + H+ + N-tetracosanoyl-(4R)-hydroxysphing-(8Z)-enine (rxn55912)
4-amino-2-oxo-pentanedioate (cpd32339): formula C5H6NO5, charge -1, mass 160.106; SMILES [NH3+]C(CC(=O)C(=O)[O-])C(=O)[O-]; InChIKey NXTHZBADARDKFK-UHFFFAOYSA-M; synonyms alpha-keto-gamma-aminoglutarate; alpha-keto-gamma-aminoglutaric acid; MetaCyc CPD-18973; reaction: 2-Oxoglutarate + (2S)-2,4-diaminopentanedioate <=> L-Glutamate + 4-amino-2-oxo-pentanedioate (rxn41303)
6-(D-erythro-1,2-dihydroxypropyl)-pterin (cpd32340): formula C9H11N5O3, charge 0, mass 237.218; SMILES C[C@@H](O)[C@@H](O)c1cnc2nc(N)[nH]c(=O)c2n1; InChIKey LHQIJBMDNUYRAM-AWFVSMACSA-N; synonyms D-erythro-biopterin; MetaCyc CPD-15306
Nalpha-[(2E)-3-methylhex-2-enoyl]-L-glutamine (cpd32342): formula C12H19N2O4, charge -1, mass 255.293; SMILES CCC/C(C)=C/C(=O)N[C@@H](CCC(N)=O)C(=O)[O-]; InChIKey AUBGCRXOZPJJJG-FLOXNTQESA-M; synonyms N(2)-[(2E)-3-methylhex-2-enoyl]-L-glutaminate; MetaCyc CPD-21074; ChEBI 143557; reaction: H2O + Nalpha-[(2E)-3-methylhex-2-enoyl]-L-glutamine <=> L-Glutamine + (2E)-3-methylhex-2-enoate (rxn45554)
quercetin-3-gentiotetraside (cpd32343): formula C39H48O27, charge -2, mass 950.808; SMILES O=c1c(O[C@@H]2O[C@H](CO[C@@H]3O[C@H](CO[C@@H]4O[C@H](CO[C@@H]5O[C@H](CO)[C@@H](O)[C@H](O)[C@H]5O)[C@@H](O)[C@H](O)[C@H]4O)[C@@H](O)[C@H](O)[C@H]3O)[C@@H](O)[C@H](O)[C@H]2O)c(-c2ccc(O)c(O)c2)oc2cc([O-])cc([O-])c12; InChIKey DLIYOJUVMRMRGS-UMQUMIMUSA-L; MetaCyc CPD-14822; reaction: UDP-glucose + quercetin-3-gentiotrioside <=> UDP + H+ + quercetin-3-gentiotetraside (rxn42879)
trans-dauca-4(11),8-diene (cpd32345): formula C14H22, charge 0, mass 190.328; SMILES CC1=CC[C@H]2CCC(=C(C)C)[C@@H]2CC1; InChIKey OJISJYGBAIITOT-GXTWGEPZSA-N; MetaCyc CPD-20166
omega-saturated C60 dolichol phosphate (cpd32346): formula C60H101O4P, charge -2, mass 917.429; SMILES C/C(=C/CC/C(C)=C\CC/C(C)=C\CC/C(C)=C\CCC(C)CCOP(=O)([O-])[O-])CC/C=C(/C)CC/C=C(/C)CC/C=C(/C)CC/C=C(/C)CC/C=C(\C)CC/C=C(\C)CCCC(C)C; InChIKey LIURICPVCBWMTM-WJMBIAOQSA-L; synonyms omega-saturated dolichol-12 phosphate; MetaCyc CPD-17895
1,2-dilauroyl-phosphatidyl-ethanolamine (cpd32352): formula C29H58NO8P, charge 0, mass 579.753; SMILES CCCCCCCCCCCC(=O)OC[C@H](COP(=O)([O-])OCC[NH3+])OC(=O)CCCCCCCCCCC; InChIKey ZLGYVWRJIZPQMM-HHHXNRCGSA-N; MetaCyc CPD-17088
(E)-2-methylbut-2-ene-1,4-diol (cpd32353): formula C5H10O2, charge 0, mass 102.133; SMILES C/C(=C\CO)CO; InChIKey FLXLJBCLEUWWCG-GORDUTHDSA-N; synonyms MBDO; MetaCyc CPD-21404
2-bromo-4-(2,4-dibromophenoxy)phenol (cpd32354): formula C12H7Br3O2, charge 0, mass 422.898; SMILES Oc1ccc(Oc2ccc(Br)cc2Br)cc1Br; InChIKey GRIMQKMDNNAKOA-UHFFFAOYSA-N; MetaCyc CPD-20584; reaction: O2 + 3 H+ + 2 2,4-Dibromophenol + 4 Reduced-ferredoxins <=> 2 H2O + HBr + 4 Oxidized-ferredoxins + 2-bromo-4-(2,4-dibromophenoxy)phenol (rxn44442)
alpha-D-allopyranose (cpd32355): formula C6H12O6, charge 0, mass 180.157; SMILES OC[C@H]1O[C@H](O)[C@H](O)[C@H](O)[C@@H]1O; InChIKey WQZGKKKJIJFFOK-UKFBFLRUSA-N; synonyms alpha-D-allose; MetaCyc CPD-15627
DQ-2556 (cpd32356): formula C22H19N7O6S2, charge 0; SMILES CO/N=C(\C(=O)N[C@@H]1C(=O)N2C(C(=O)[O-])=C(C[n+]3ccc(-c4cnco4)cc3)CS[C@H]12)c1csc(N)n1; InChIKey IWIVCNVLSKNJJS-VLMZJYNESA-N; MetaCyc CPD0-2613
sucrose-2-acetyl-3-lauroyl-4-isovaleroyl-3'-isovalerate (cpd32359): formula C36H62O15, charge 0, mass 734.877; SMILES CCCCCCCCCCCC(=O)O[C@@H]1[C@@H](OC(C)=O)[C@@H](O[C@]2(CO)O[C@H](CO)[C@@H](O)[C@@H]2OC(=O)CC(C)C)O[C@H](CO)[C@H]1OC(=O)CC(C)C; InChIKey DXKSESFYAWUSFS-FMUUPEMKSA-N; synonyms 2-acetyl-3-dodecanoyl-3',4-di(3-methylbutanoyl)sucrose; 2-acetyl-3-lauryl-3',4-di(isovaleryl)sucrose; MetaCyc CPD-19050; reaction: Acetyl-CoA + sucrose-3-lauroyl-4-isovaleroyl-3'-isovalerate <=> CoA + sucrose-2-acetyl-3-lauroyl-4-isovaleroyl-3'-isovalerate (rxn59597)
sucrose mono-4-(2-methyl)butanoate (cpd32363): formula C17H30O12, charge 0, mass 426.417; SMILES CCC(C)C(=O)O[C@H]1[C@H](O)[C@@H](O)[C@@H](O[C@]2(CO)O[C@H](CO)[C@@H](O)[C@@H]2O)O[C@@H]1CO; InChIKey OQDQFFNROJYFCY-YGXGXSKESA-N; synonyms 4-(2-methylbutanoyl)sucrose; sucrose-4-(2-methyl)butanoate; MetaCyc CPD-19019; reaction: Sucrose + 2-Methylbutyryl-CoA <=> CoA + sucrose mono-4-(2-methyl)butanoate (rxn60214)
S-(2,4-dinitrophenyl)-L-cysteine (cpd32366): formula C9H9N3O6S, charge 0, mass 287.247; SMILES [NH3+][C@@H](CSc1ccc([N+](=O)[O-])cc1[N+](=O)[O-])C(=O)[O-]; InChIKey QGTPCMCCGCVZQY-LURJTMIESA-N; MetaCyc CPD-21124
10-trans-heptadecenoyl-CoA (cpd32367): formula C38H62N7O17P3S, charge -4, mass 1013.926; SMILES CCCCCC/C=C/CCCCCCCCC(=O)SCCNC(=O)CCNC(=O)[C@H](O)C(C)(C)COP(=O)([O-])OP(=O)([O-])OC[C@H]1O[C@@H](n2cnc3c(N)ncnc32)[C@H](O)[C@@H]1OP(=O)([O-])[O-]; InChIKey KFMWWNZRDBMYES-HEVZYKJKSA-J; synonyms 10E-heptadecenoyl-CoA; MetaCyc CPD-15650; reaction: 2 H2O + 2 NAD + 2 O2 + 2 CoA + 10-trans-heptadecenoyl-CoA => 2 NADH + 2 Acetyl-CoA + 2 H2O2 + 2 H+ + 6-trans-tridecenoyl-CoA (rxn42747)
PMC (cpd32369): formula C6H5ClHg, charge 0, mass 313.148; SMILES [Cl][Hg][c]1ccccc1; InChIKey AWGTVRDHKJQFAX-UHFFFAOYSA-M; synonyms agrenal; chlorophenylmercury; hexason; phenylmercuric chloride; MetaCyc CPD-14709
F390-G (cpd32370): formula C39H43N10O25P2, charge -5, mass 1113.768; SMILES C[C@H](OP(=O)([O-])OC[C@@H](O)[C@@H](O)[C@@H](O)Cn1c2nc(=O)[nH]c(=O)c-2cc2ccc(OP(=O)([O-])OC[C@H]3O[C@@H](n4cnc5c(=O)[nH]c(N)nc54)[C@H](O)[C@@H]3O)cc21)C(=O)N[C@@H](CCC(=O)N[C@@H](CCC(=O)[O-])C(=O)[O-])C(=O)[O-]; InChIKey SUGJFEZHKFPZES-BANWBAIDSA-I; synonyms coenzyme F390-G; factor 390 G; MetaCyc CPD-19661; reaction: PPi + F390-G => GTP + coenzyme F420-2 (rxn47571)
ferriheme c (cpd32372): formula C34H34FeN4O4S2, charge -1, mass 682.634; SMILES CC1=C(CCC(=O)[O-])C2=Cc3c(CCC(=O)[O-])c(C)c4[n]3[Fe-]35[n]6c(c(C)c(C(C)S)c6=CC6=[N+]3C(=C4)C(C(C)S)=C6C)=CC1=[N+]25; InChIKey HNGLTVUAUXARLB-IDTMDVKXSA-L; MetaCyc CPD-17065
S881 (cpd32374): formula C56H81O6S, charge -1, mass 882.312; SMILES CC1=C(C/C=C(\C)CCCC(C)CC/C=C(\C)CC/C=C(\C)CC/C=C(\C)CC/C=C(\C)CC/C=C(\C)CC/C=C(\C)CC/C=C(\C)COS(=O)(=O)[O-])C(=O)c2ccccc2C1=O; InChIKey YLFBUPJPGZEDIM-HSHHTCJHSA-M; synonyms SMK; omega-sulfo-II-dihydromenaquinone-9; omega-sulfo-MK-9 DH-2; omega-sulfo-MK-9(H2); omega-sulfo-MK-9(II-H2); omega-sulfo-beta-dihydromenaquinone-9; omega-sulfo-dihydromenaquinone-9; MetaCyc CPD-18196; ChEBI 142861; reaction: 3-phosphoadenylylsulfate + omega-hydroxy-MK-9 DH-2 <=> Adenosine 3-5-bisphosphate + H+ + S881 (rxn41467)
sucrose-2-acetyl-3-isobutanoyl-4-isovaleroyl-3'-isovalerate (cpd32376): formula C28H46O15, charge 0, mass 622.662; SMILES CC(=O)O[C@H]1[C@@H](O[C@]2(CO)O[C@H](CO)[C@@H](O)[C@@H]2OC(=O)CC(C)C)O[C@H](CO)[C@@H](OC(=O)CC(C)C)[C@@H]1OC(=O)C(C)C; InChIKey AKWKWIHXNGCVIN-GWPJAQCUSA-N; synonyms 2-acetyl-3-isobutanoyl-3',4-di(3-methylbutanoyl)sucrose; 2-acetyl-3-isobutanoyl-3',4-di(isovaleryl)sucrose; MetaCyc CPD-19058; reaction: Acetyl-CoA + sucrose-3-isobutanoyl-4-isovaleroyl-3'-isovalerate <=> CoA + sucrose-2-acetyl-3-isobutanoyl-4-isovaleroyl-3'-isovalerate (rxn59401)
ambiguine D (cpd32378): formula C26H29ClN2O3, charge 0, mass 452.98; SMILES [C-]#[N+][C@]12C3OC3C(C)(C)C3=Nc4cccc5c4[C@]3(O)[C@]1(O)[C@H](C[C@@H](Cl)[C@]2(C)C=C)C5(C)C; InChIKey BEUWKFSFCQGVEY-YPOWLORRSA-N; MetaCyc CPD-20780; reaction: O2 + 2-Oxoglutarate + H+ + Cl- + ambiguine J => H2O + CO2 + Succinate + ambiguine D (rxn46917)
5-methylcytidine (cpd32380): formula C10H15N3O5, charge 0, mass 257.246; SMILES Cc1cn([C@@H]2O[C@H](CO)[C@@H](O)[C@H]2O)c(=O)nc1N; InChIKey ZAYHVCMSTBRABG-JXOAFFINSA-N; MetaCyc CPD0-2495
ASM (cpd32382): formula C8H6N2OS2, charge 0, mass 210.268; SMILES CSC(=O)c1cccc2nnsc12; InChIKey UELITFHSCLAHKR-UHFFFAOYSA-N; synonyms BTH derivative; acibenzolar-S-methyl; benzo(1,2,3)-thiadiazole-7-carbothioic acid S-methyl ester; benzothiadiazole derivative; MetaCyc CPD-19219; reaction: H+ + Methanol + 1,2,3-benzothiadiazole-7-carbothioic S-acid => H2O + ASM (rxn57094)
armillarinin (cpd32384): formula C24H29ClO7, charge 0, mass 464.942; SMILES COc1cc(O)c(C(=O)O[C@@H]2C[C@]3(C)[C@H]4CC(C)(C)C[C@@]4(O)C=C(C=O)[C@]23O)c(C)c1Cl; InChIKey XOGUZUVXPLTDMB-FUVFEPFRSA-N; MetaCyc CPD-20201
1,2-epoxyhexane (cpd32390): formula C6H12O, charge 0, mass 100.16; SMILES CCCCC1CO1; InChIKey WHNBDXQTMPYBAT-UHFFFAOYSA-N; synonyms 2-butyloxirane; MetaCyc CPD-19036
tert-butylamine (cpd32391): formula C4H12N, charge 1, mass 74.145; SMILES CC(C)(C)[NH3+]; InChIKey YBRBMKDOPFTVDT-UHFFFAOYSA-O; synonyms 1,1-dimethylethanammonium; 1,1-dimethylethylammonium; 2-methylpropan-2-aminium; tert-Butyl-ammonium; MetaCyc CPD-15151; ChEBI 224366; reaction: H2O + (R)-piperazine-2-tert-butylcarboxamide <=> (R)-Piperazine-2-carboxylic acid + tert-butylamine (rxn43373)
aldehydo-D-idose (cpd32392): formula C6H12O6, charge 0, mass 180.157; SMILES O=C[C@@H](O)[C@H](O)[C@@H](O)[C@H](O)CO; InChIKey GZCGUPFRVQAUEE-ZXXMMSQZSA-N; MetaCyc CPD-15756, D-idose; reaction: D-Idose <=> aldehydo-D-idose (rxn40680)
sucrose-2-(2-methyl)butyryl-4-(2-methyl)butyryl-3-(4-methyl)pentanoyl-6-(2-methyl)butyrate (cpd32393): formula C33H56O15, charge 0, mass 692.796; SMILES CCC(C)C(=O)OC[C@H]1O[C@H](O[C@]2(CO)O[C@H](CO)[C@@H](O)[C@@H]2O)[C@H](OC(=O)C(C)CC)[C@@H](OC(=O)CCC(C)C)[C@@H]1OC(=O)C(C)CC; InChIKey PZQLEJWUDYSKKW-GIRZQDQISA-N; synonyms 2,4,6-tri(2-methyl)butanoyl-3-(4-methyl)pentanoyl-sucrose; MetaCyc CPD-20300; reaction: 2-Methylbutyryl-CoA + sucrose-2-(2-methyl)butyryl-4-(2-methyl)butyryl-3-(4-methyl)pentanoate <=> CoA + sucrose-2-(2-methyl)butyryl-4-(2-methyl)butyryl-3-(4-methyl)pentanoyl-6-(2-methyl)butyrate (rxn60689)
8-isobutyryI-neosolaniol (cpd32394): formula C23H32O9, charge 0, mass 452.5; SMILES CC(=O)OC[C@]12C[C@H](OC(=O)C(C)C)C(C)=CC1OC1[C@H](O)[C@@H](OC(C)=O)C2(C)C12CO2; InChIKey CZZOBJORBLRBLT-YFNLWJCCSA-N; synonyms 8-isobutyryIneosolaniol; B-NEO; neosolaniol 8-isobutyrate; MetaCyc CPD-18507
1'-hydroxy-alpha-ionylideneacetate (cpd32396): formula C15H21O3, charge -1, mass 249.329; SMILES CC1=CCCC(C)(C)[C@@]1(O)/C=C/C(C)=C\C(=O)[O-]; InChIKey IWHNWHGZYZTRJT-NXECVXFDSA-M; synonyms 1'-hydroxy-alpha-ionylideneacetic acid; MetaCyc CPD-20093
2-deoxy-6-phospho-D-gluconate (cpd32398): formula C6H10O9P, charge -3, mass 257.113; SMILES O=C([O-])C[C@@H](O)[C@H](O)[C@H](O)COP(=O)([O-])[O-]; InChIKey LTHDIZOWAIGONP-KODRXGBYSA-K; synonyms 2-deoxy-D-gluconate 6-phosphate; MetaCyc CPD-19599
5-oxo-L-prolyl-glycine (cpd32399): formula C7H9N2O4, charge -1, mass 185.159; SMILES O=C([O-])CNC(=O)[C@@H]1CCC(=O)N1; InChIKey HLPLTUJPJMFPMP-BYPYZUCNSA-M; synonyms L-pyroglutamyl-glycine; MetaCyc CPD-20361